MNXR120518: geranyl beta-D-glucopyranoside 6-O-xylosyltransferase

Reaction: UDP (MNXM1102128) + H(+) (MNXM1) + geranyl beta-primeveroside (MNXM98398) = UDP-alpha-D-xylose (MNXM1363954) + (2E)-3,7-Dimethyl-2,6-octadien-1-yl beta-D-glucopyranoside (MNXM163815)
Mass and charge balanced.
Compounds:
- UDP (MNXM1102128; chebi:58223), C9H11N2O12P2, charge -3, SMILES O=C1C=CN([C@@H]2O[C@H](COP(=O)([O-])OP(=O)([O-])[O-])[C@@H](O)[C@H]2O)C(=O)N1
- H(+) (MNXM1; mnx:PROTON), H, charge 1, SMILES [H+]
- geranyl beta-primeveroside (MNXM98398; metacycM:CPD-14731), C21H36O10, charge 0, SMILES CC(C)=CCC/C(C)=C/CO[C@@H]1O[C@H](CO[C@@H]2OC[C@@H](O)[C@H](O)[C@H]2O)[C@@H](O)[C@H](O)[C@H]1O
- UDP-alpha-D-xylose (MNXM1363954; chebi:57632), C14H20N2O16P2, charge -2, SMILES O=C1C=CN([C@@H]2O[C@H](COP(=O)([O-])OP(=O)([O-])O[C@H]3OC[C@@H](O)[C@H](O)[C@H]3O)[C@@H](O)[C@H]2O)C(=O)N1
- (2E)-3,7-Dimethyl-2,6-octadien-1-yl beta-D-glucopyranoside (MNXM163815; chebi:177422), C16H28O6, charge 0, SMILES CC(C)=CCC/C(C)=C/CO[C@@H]1O[C@H](CO)[C@@H](O)[C@H](O)[C@H]1O
EC numbers: 2.4.1

The same reaction in each source database:
- MetaCyc RXN-16940 (geranyl beta-D-glucopyranoside 6-O-xylosyltransferase): geranyl beta-D-glucopyranoside + UDP-alpha-D-xylose => geranyl beta-primeveroside + UDP + H+
- ModelSEED rxn40942 (geranyl beta-D-glucopyranoside 6-O-xylosyltransferase): UDP-xylose + geranyl beta-D-glucopyranoside = UDP + geranyl 6-O-beta-D-xylopyranosyl-beta-D-glucopyranoside
